Pathway figure: Molecular mechanisms of PGRN in diabetic nephropathy
Paper: Molecular mechanisms and targeted therapy of progranulin in metabolic diseases. Xiaxia Wang, et al. Front Endocrinol (Lausanne). 2025;16(NA). PMC12021630, F10
Text mining of the figure suggests these Homo sapiens genes: MICE, HK2, ULK1

Caption: Molecular mechanisms of PGRN in diabetic nephropathy. PGRN expression was significantly reduced in the kidneys of STZ-induced diabetic mice, and PGRN deficiency resulted in significantly higher kidney weights, kidney weight to body weight ratios, dilation of glomerular tunica and capillary atrophy, thickening of the glomerular GBM, and widening and loss of podocyte pedicle synapses, which were reversed by r-PGRN. Under HG conditions, PGRN expression was reduced in human podocytes (HPC), mouse podocytes (MPC), and human renal proximal tubule HK2 cells, and cleavage of caspase-3 and PARP1 was reduced, with the opposite result for r-PGRN treatment. In vivo, ko-PGRN decreased the ratio of LC3II/I and aggravated autophagy damage in the kidneys of diabetic mice foot cells; in vitro, r-PGRN treatment was the opposite. PGRN activates AMPK signalling and inhibits mTORC1 activity in HG-treated podocytes, resulting in enhanced ULK1 Ser555 phosphorylation sites and reduced ULK1 Ser757 phosphorylation sites in podocytes, whereas inhibition of the AMPK signalling pathway impairs PGRN-rescued autophagy and podocyte survival under hyperglycaemic conditions. CAMKK is activated by PGRN in podocytes under HG condition, silencing of the CAMKK-β gene or specific inhibition of CAMKK activity reduces PGRN-mediated phosphorylation of the AMPKα Thr172 phosphorylation site and ULK1 Ser555 phosphorylation site, and BAPTA-AM chelating of the cytoplasmic calcium-free antagonises the PGRN-activated AMPKα signalling pathway
